Relations of Homo sapiens TRAJ19 in Comparative Toxicogenomics Database, through Pathway Commons

TRAJ19 is affected by S-(1,2-dichlorovinyl)-L-cysteine [PMID 35811015]; lipopolysaccharide [PMID 35811015].